MNXR191602: chloroaniline dioxygenase

Reaction: 2 H(+) + 3,4-dichloroaniline + O2 + NADPH = NADP(+) + NH4(+) + 4,5-dichlorobenzene-1,2-diol
Mass and charge balanced.
Compounds:
- H(+) (MNXM1; mnx:PROTON), H, charge 1, SMILES [H+]
- 3,4-dichloroaniline (MNXM4317; chebi:16767), C6H5Cl2N, charge 0, SMILES NC1=CC(Cl)=C(Cl)C=C1
- O2 (MNXM735438; chebi:15379), O2, charge 0, SMILES O=O
- NADPH (MNXM738702; chebi:57783), C21H26N7O17P3, charge -4, SMILES NC(=O)C1=CN([C@@H]2O[C@H](COP(=O)([O-])OP(=O)([O-])OC[C@H]3O[C@@H](N4C=NC5=C4N=CN=C5N)[C@H](OP(=O)([O-])[O-])[C@@H]3O)[C@@H](O)[C@H]2O)C=CC1
- NADP(+) (MNXM5; chebi:58349), C21H25N7O17P3, charge -3, SMILES NC(=O)C1=CC=C[N+]([C@@H]2O[C@H](COP(=O)([O-])OP(=O)([O-])OC[C@H]3O[C@@H](N4C=NC5=C4N=CN=C5N)[C@H](OP(=O)([O-])[O-])[C@@H]3O)[C@@H](O)[C@H]2O)=C1
- NH4(+) (MNXM729302; chebi:28938), H4N, charge 1, SMILES [H][N+]([H])([H])[H]
- 4,5-dichlorobenzene-1,2-diol (MNXM741814; metacycM:CPD-10626), C6H4Cl2O2, charge 0, SMILES OC1=CC(Cl)=C(Cl)C=C1O

The same reaction in each source database:
- ModelSEED rxn45508 (chloroaniline dioxygenase): NADPH + O2 + 2 H+ + 3,4-Dichloroaniline = NADP + NH3 + 3,4-dichlorocatechol
